A KEGG organism pathway
Organism: Homo sapiens (human) (Eukaryotes > Animals > Mammals > Primates)

Interactions and regulation
* Key: -> activation, -| inhibition, => induced expression, =| repressed expression, --- binding, -+- dissociation, ..> indirect effect, -/- lost interaction, ... state change.
* LAMA1/LAMA2 --- DAG1
* DAG1 --- DAG1
* DAG1 --- DMD (missing interaction)
* DAG1 --- the complex of SGCD + SGCZ/SGCG + SGCB + SGCA/SGCE
* DMD --- ACTB/ACTG1 (missing interaction)
* CD55 -> FYN; ABL1/ABL2 (indirect effect)
* FYN -> CAV1 (phosphorylation)
* ABL1/ABL2 -> RAC1/RAC2/RAC3
* SSPN --- the complex of SGCD + SGCZ/SGCG + SGCB + SGCA/SGCE
* CAV3 --- NOS1
* NOS1 --- the complex of SNTA1/SNTB1/SNTB2 + DTNA + DMD
* CD40LG -> CD40
* CD80/CD86 -> CD28
* ICAM1 -> ITGAL/ITGB2
* CASP8 -> BID
* BID -> CYCS (indirect effect)
* CYCS -> CASP9
* CASP9 -> CASP3

Genes
* IGH (102723407): immunoglobulin heavy variable 4-38-2-like [K06856]
* SGCZ (137868): sarcoglycan zeta [K27062]
* CXADR (1525): CXADR cell adhesion molecule [K06788]
* CD55 (1604): CD55 molecule (Cromer blood group) [K04006]
* DAG1 (1605): dystroglycan 1 [K06265]
* DMD (1756): dystrophin [K10366]
* DTNA (1837): dystrobrevin alpha [K26998]
* EIF4G1 (1981): eukaryotic translation initiation factor 4 gamma 1 [K03260]
* EIF4G2 (1982): eukaryotic translation initiation factor 4 gamma 2 [K03260]
* ABL1 (25): ABL proto-oncogene 1, non-receptor tyrosine kinase [K06619; EC 2.7.10.2]
* FYN (2534): FYN proto-oncogene, Src family tyrosine kinase [K05703; EC 2.7.10.2]
* ABL2 (27): ABL proto-oncogene 2, non-receptor tyrosine kinase [K08887; EC 2.7.10.2]
* LAMA1 (284217): laminin subunit alpha 1 [K05637]
* HLA-A (3105): major histocompatibility complex, class I, A [K06751]
* HLA-B (3106): major histocompatibility complex, class I, B [K06751]
* HLA-C (3107): major histocompatibility complex, class I, C [K06751]
* HLA-DMA (3108): major histocompatibility complex, class II, DM alpha [K06752]
* HLA-DMB (3109): major histocompatibility complex, class II, DM beta [K06752]
* HLA-DOA (3111): major histocompatibility complex, class II, DO alpha [K06752]
* HLA-DOB (3112): major histocompatibility complex, class II, DO beta [K06752]
* HLA-DPA1 (3113): major histocompatibility complex, class II, DP alpha 1 [K06752]
* HLA-DPB1 (3115): major histocompatibility complex, class II, DP beta 1 [K06752]
* HLA-DQA1 (3117): major histocompatibility complex, class II, DQ alpha 1 [K06752]
* HLA-DQA2 (3118): major histocompatibility complex, class II, DQ alpha 2 [K06752]
* HLA-DQB1 (3119): major histocompatibility complex, class II, DQ beta 1 [K06752]
* HLA-DQB2 (3120): major histocompatibility complex, class II, DQ beta 2 [K06752]
* HLA-DRA (3122): major histocompatibility complex, class II, DR alpha [K06752]
* HLA-DRB1 (3123): major histocompatibility complex, class II, DR beta 1 [K06752]
* HLA-DRB3 (3125): major histocompatibility complex, class II, DR beta 3 [K06752]
* HLA-DRB4 (3126): major histocompatibility complex, class II, DR beta 4 [K06752]
* HLA-DRB5 (3127): major histocompatibility complex, class II, DR beta 5 [K06752]
* HLA-E (3133): major histocompatibility complex, class I, E [K06751]
* HLA-F (3134): major histocompatibility complex, class I, F [K06751]
* HLA-G (3135): major histocompatibility complex, class I, G [K06751]
* ICAM1 (3383): intercellular adhesion molecule 1 [K06490]
* ITGAL (3683): integrin subunit alpha L [K05718]
* ITGB2 (3689): integrin subunit beta 2 [K06464]
* LAMA2 (3908): laminin subunit alpha 2 [K05637]
* MYH6 (4624): myosin heavy chain 6 [K17751]
* MYH7 (4625): myosin heavy chain 7 [K17751]
* NOS1 (4842): nitric oxide synthase 1 [K13240; EC 1.14.13.39]
* CYCS (54205): cytochrome c, somatic [K08738]
* PRF1 (5551): perforin 1 [K07818]
* RAC1 (5879): Rac family small GTPase 1 [K04392]
* RAC2 (5880): Rac family small GTPase 2 [K07860]
* RAC3 (5881): Rac family small GTPase 3 [K07861]
* CCND1 (595): cyclin D1 [K04503]
* ACTB (60): actin beta [K05692]
* BID (637): BH3 interacting domain death agonist [K04726]
* SGCA (6442): sarcoglycan alpha [K12565]
* SGCB (6443): sarcoglycan beta [K12566]
* SGCD (6444): sarcoglycan delta [K12563]
* SGCG (6445): sarcoglycan gamma [K12564]
* SNTA1 (6640): syntrophin alpha 1 [K24063]
* SNTB1 (6641): syntrophin beta 1 [K24064]
* SNTB2 (6645): syntrophin beta 2 [K24064]
* ACTG1 (71): actin gamma 1 [K05692]
* SSPN (8082): sarcospan [K22194]
* CASP3 (836): caspase 3 [K02187; EC 3.4.22.56]
* CASP8 (841): caspase 8 [K04398; EC 3.4.22.61]
* CASP9 (842): caspase 9 [K04399; EC 3.4.22.62]
* CAV1 (857): caveolin 1 [K06278]
* CAV3 (859): caveolin 3 [K12959]
* EIF4G3 (8672): eukaryotic translation initiation factor 4 gamma 3 [K03260]
* SGCE (8910): sarcoglycan epsilon [K27061]
* CD28 (940): CD28 molecule [K06470]
* CD80 (941): CD80 molecule [K05412]
* CD86 (942): CD86 molecule [K05413]
* CD40 (958): CD40 molecule [K03160]
* CD40LG (959): CD40 ligand [K03161]

This pathway is Viral myocarditis - Homo sapiens (human).
KEGG pathway hsa05416
Class: Human Diseases > Cardiovascular disease

Myocarditis is a cardiac disease associated with inflammation and injury of the myocardium. It results from various etiologies, both noninfectious and infectious, but coxsackievirus B3 (CVB3) is still considered the dominant etiological agent. Myocarditis may be caused by direct cytopathic effects of virus, a pathologic immune response to persistent virus, or autoimmunity triggered by the viral infection. The virus enters the myocyte through internalization of the coxsackie-adenoviral receptor (CAR) and its coreceptor, decay-accelerating factor (DAF). Viral proteases cleave various proteins in the host cell. One example is viral protease 2A, which cleaves eukaryote initiation factor 4G (eIF4G) and the dystrophin protein, resulting in a complete shutdown of cap-dependent RNA translation and cytoskeletal destruction in infected cardiomyocytes, respectively. CVB3 also cleaves the member of the Bcl-2 family Bid, leading to apoptosis. CVB3 infection also induces the cleavage of cyclin D protein through a proteasome-dependent pathway, leading to the host cell-growth arrest. Viral infection and necrosis of myocytes may lead to the release of intracellular antigens, resulting in activation of self-reactive T cells. CVB infection is a significant cause of dilated cardiomyopathy (DCM) as well as myocarditis. Epidemiologically, myocarditis underlies a significant portion of patients with DCM.

Diseases
* Viral myocarditis (H00295)

Related pathways
* Proteasome; Cell cycle; Apoptosis; Cardiac muscle contraction; ECM-receptor interaction; Antigen processing and presentation; T cell receptor signaling pathway; Dilated cardiomyopathy

References
* Esfandiarei M and McManus BM. Molecular biology and pathogenesis of viral myocarditis. Annu Rev Pathol 3:127-55 (2008) doi:10.1146/annurev.pathmechdis.3.121806.151534
* Badorff C and Knowlton KU. Dystrophin disruption in enterovirus-induced myocarditis and dilated cardiomyopathy: from bench to bedside. Med Microbiol Immunol 193:121-6 (2004) doi:10.1007/s00430-003-0189-7
* Maekawa Y et al. Connecting the missing link between dilated cardiomyopathy and viral myocarditis: virus, cytoskeleton, and innate immunity. Circulation 115:5-8 (2007) doi:10.1161/CIRCULATIONAHA.106.670554
* Pankuweit S et al. Pathophysiology of cardiac inflammation: molecular mechanisms. Herz 27:669-76 (2002) doi:10.1007/s00059-002-2421-4
* Gao G and Luo H. The ubiquitin-proteasome pathway in viral infections. Can J Physiol Pharmacol 84:5-14 (2006) doi:10.1139/y05-144
* Coyne CB and Bergelson JM. Virus-induced Abl and Fyn kinase signals permit coxsackievirus entry through epithelial tight junctions. Cell 124:119-31 (2006) doi:10.1016/j.cell.2005.10.035
* Badorff C et al. Enteroviral cardiomyopathy: bad news for the dystrophin-glycoprotein complex. Herz 25:227-32 (2000) doi:10.1007/s000590050011
* Knowlton KU. CVB infection and mechanisms of viral cardiomyopathy. Curr Top Microbiol Immunol 323:315-35 (2008) doi:10.1007/978-3-540-75546-3_15
* Castellano G et al. Myocarditis and dilated cardiomyopathy: possible connections and treatments. J Cardiovasc Med (Hagerstown) 9:666-71 (2008) doi:10.2459/JCM.0b013e3282f3e9c2
* Cooper LT Jr. Myocarditis. N Engl J Med 360:1526-38 (2009) doi:10.1056/NEJMra0800028
* Kawai C. From myocarditis to cardiomyopathy: mechanisms of inflammation and cell death: learning from the past for the future. Circulation 99:1091-100 (1999) doi:10.1161/01.CIR.99.8.1091
* Liu PP and Mason JW. Advances in the understanding of myocarditis. Circulation 104:1076-82 (2001) doi:10.1161/hc3401.095198
* Mason JW. Myocarditis and dilated cardiomyopathy: an inflammatory link. Cardiovasc Res 60:5-10 (2003) doi:10.1016/S0008-6363(03)00437-1
* Tam PE. Coxsackievirus myocarditis: interplay between virus and host in the pathogenesis of heart disease. Viral Immunol 19:133-46 (2006) doi:10.1089/vim.2006.19.133
